MNXR170938: reaction in the MetaNetX namespace

Reaction: a 5'-end phospho-ribonucleoside-ribonucleotide-RNA (MNXM1090998) + diphosphate (MNXM11) = a 5'-end NTP-ribonucleotide-RNA (MNXM1090999) + H2O (WATER)
Not balanced or not checked.

The same reaction in each source database:
- Rhea 57540: a 5'-end NTP-ribonucleotide-RNA + H2O = a 5'-end phospho-ribonucleoside-ribonucleotide-RNA + diphosphate + H(+)
